Compound: (1R,4S)-1-Hydroxy-2-oxolimonene
KEGG compound C19083

Properties
  Formula: C10H16O2
  Exact mass: 168.1150
  Mol weight: 168.23

Reactions
  (1R,2R,4S)-Limonene-1,2-diol + NAD+ <=> (1R,4S)-1-Hydroxy-2-oxolimonene + NADH + H+ (R09388, EC 1.1.1.297)
  (1R,4S)-1-Hydroxy-2-oxolimonene + NADPH + Oxygen + H+ <=> (4S)-7-Hydroxy-4-isopropenyl-7-methyl-2-oxo-oxepanone + NADP+ + H2O (R09390, EC 1.14.13.105)

Pathways
  Limonene and pinene degradation (map00903)
  Microbial metabolism in diverse environments (map01120)

Classification
  Lipids > PR  Prenol lipids > PR01 Isoprenoids > PR0102 C10 isoprenoids (monoterpenes) > PR010209 Menthane monoterpenoids

Cross-references
  PubChem: 124489755
  ChEBI: 50245
